Possible Homo sapiens genes, matched automatically to the figure's text: EGF, TGFA, HBEGF, BTC, AR
Possible Mus musculus genes, matched automatically to the figure's text: Erbb4, Erbb2, Erbb3, Egf, Tgfa, Hbegf, Btc, Ar

Caption: Schema summarizing the role of EGFR and ErbB family members in the corneal epithelium. (A) Schematic depicting expression of EGFR (ErbB1), ErbB2 (Her2), and ErbB3, but not ErbB4, in corneal epithelium. (B) Table summarizing the effects of endogenous EGFR ligand on in vitro and in vivo corneal epithelial wound healing. (C) Schematic depicting how EGFR endocytic trafficking affects receptor signaling in corneal epithelial cells. EGF stimulation promotes internalization of the EGF:EGFR complex to the early endosome. During internalization, the receptor is ubiquitylated and targeted for trafficking to lysosome for degradation. EGFR degradation can be diverted from a degradation pathway by promoting receptor recycling. This can be achieved by stimulating with TGFα, a ligand that dissociates in the mildly acidic environment of the early endosome and has reduced receptor ubiquitylation, or inhibiting the ubiquitin ligases of the EGFR in corneal epithelial cells (i.e., c-Cbl and Cbl-b).
Paper: Epidermal Growth Factor Receptor Expression in the Corneal Epithelium. Joanne L. Peterson, et al. Cells. 2021 Sep;10(9):2409. PMC8470622, F3
Pathway figure: Epidermal Growth Factor Receptor Expression in the Corneal Epithelium
